ELF3
Type: protein
Organism: Homo sapiens
Identifier: P78545
Protein name: ETS-related transcription factor Elf-3

Curated causal relations that act on it:
- PAK1 (Serine/threonine-protein kinase PAK 1) up-regulates ELF3 by phosphorylation at Ser207 (GTGASRSsHSSDSGG).
  Evidence (PMID 17491012; Homo sapiens, breast cancer cell): Phosphorylation-dependent regulation of stability and transforming potential of ets transcriptional factor ese-1 by p21-activated kinase 1. Pak1 selectively phosphorylates ese-1 at ser(207). Intriguingly, pak1 phosphorylation inactive mutant ese1-s207a is more unstable